Kinetic measurements of one enzymatic reaction
Human herpesvirus 6: Serine endopeptidases (EC 3.4.21).
  - forward direction; recombinant; pH 8.5, 21 °C; kcat 1.517 s^-1, Km(Succinyl-YIKASEPPVRR-NH2) 0.0025 M, kcat/Km(Succinyl-YIKASEPPVRR-NH2) 600 M^-1 s^-1

Reaction: H2O + Succinyl-YIKASEPPVRR-NH2 <-> Succinyl-YIKA + SEPPVRR-NH2 (SABIO-RK)